Induction, Somatic muscle paralysis leads to Inhibition, Feeding
Key event relationship 1055, AOP-Wiki
Upstream event: Induction, Somatic muscle paralysis
Downstream event: Inhibition, Feeding

Part of:
- Ionotropic gamma-aminobutyric acid receptor activation mediated neurotransmission inhibition leading to mortality (AOP 160)